Automatic matches of the figure's words to Homo sapiens gene names (unchecked): ERBB4, RAB11A, MAP2K1, NUCLEOLIN, ARNT, CSNK2B, RPS3, HRAS, PLCB1, CALM3, PIK3R5, YWHAG, PPP2CA, PPP3CA, AKT2, KLC2, PRKCZ, INSR, GRB2, CDH2, FER, ITCH, PTPRF, FES, BCR, CGN, IL4R, PTPRD, IRS1, OTX2, ATP2A3, ATP2A1

Caption: PPI-specific gene-regulatory networks of top 5 KDs in IGF-I and IR (eQTL mapping). (eQTL, expression quantitative trait loci; IGF-I, insulin-growth factor-I; IR, insulin resistance; KD, key drivers; PPI, protein to protein interaction network; T2DM, type 2 diabetes; wKDA, weighted KD analysis). The bigger nodes with red outlines are top KDs in the enriched pathway obtained from wKDA. The subnetworks of the KDs are indicated by different colors according to their differences in canonical functions. (A) T2DM (module M19708)–specific KDs and subnetworks (from the meta-analysis of IGF-I and IR); (B) insulin signaling pathway (module M18155)–specific KDs and subnetworks (from IR eQTLs).
Paper: Multi-Omics Data Analysis Uncovers Molecular Networks and Gene Regulators for Metabolic Biomarkers. Su Yon Jung. Biomolecules. 2021 Mar;11(3):406. PMC8001935, F3
Pathway figure: PPI-specific gene-regulatory networks of top 5 KDs in IGF-I and IR (eQTL mapping)
